Pathway figure: The effects of HFPGE on the immune response in RAW 264.7 cells
Paper: Immunostimulatory activity of hydrolyzed and fermented Platycodon grandiflorum extract occurs via the MAPK and NF-κB signaling pathway in RAW 264.7 cells. Jae In Jung, et al. Nutr Res Pract. 2022 Dec;16(6):685-699. PMC9702548, F7
Text mining of the figure suggests these Homo sapiens genes: TRAF6, TNF, CXCL10
Text mining of the figure suggests these Mus musculus genes: Traf6, Tnf, Cxcl10

Caption: HFPGE, hydrolyzed and fermented Platycodon grandiflorum extract; TNF, tumor necrosis factor; IL, interleukin; CXCL, C-X-C motif chemokine ligand; G-CSF, granulocyte-colony-stimulating factor; GM-CSF, granulocyte-macrophage colony-stimulating factor; MCP, monocyte chemoattractant protein; TLR, toll-like receptor; TRAF, tumor necrosis factor receptor-associated factor.
